Organism: Bacillus subtilis 168
Source: SubtiWiki functional category

Genes and their functions:
- kapD (BSU_31470): regulation of sporulation initiation
   product: 3'-exoribonuclease, inhibitor of the kinA pathway to sporulation
   reaction: RNA degradation, e.g. the sigK mRNA [PMID 39817517]
   localization: assembles onto the surface of the developing spore [PMID 39817517]; cytoplasm (Homogeneous) [PMID 16479537]
- nrnA (BSU_29250): processing of short RNA substrates
   product: oligoribonuclease (nanoRNase), 3,5-bisphosphate nucleotidase
   EC: 3.1.3.7
   reaction: oligoribonuclease (nanoRNAse), 3',5'-bisphosphate nucleotidase [PMID 17586819]; hydrolyzes oligo(deoxy)ribonucleotides in a 5' 3' direction [PMID 28894100, 21087930]; hydrolyzes nano-RNAs in a 3' 5' direction [PMID 28894100]; degradation of pGpG derived from c-di-GMP [PMID 30249708]; adenosine 3',5'-bisphosphate + H2O => AMP + phosphate (according to UniProt)
   cofactors: Mn2+ [PMID 28894100]
   localization: Cytoplasm (Homogeneous) [PMID 16479537]
- nrnB (BSU_18200): degradation of RNA oligonucleotides
   product: sporulation-specific 3′-5′ exonuclease
   reaction: degradation of RNA (both oligonucleotides and longer RNAs) (3′-5′ exonuclease activity) [PMID 37650646, 19553197]; degradation of pGpG derived from c-di-GMP [PMID 30249708]
- pnpA (BSU_16690): DNA repair, competence development, RNA degradation
   product: polynucleotide phosphorylase (PNPase)
   EC: 2.7.7.8
   reaction: 3'-5' exoribonuclease, RNase; PNPase degrades the trp mRNA from RNA-TRAP complex; degradation of the slrA mRNA from the 3' end, through the rho-dependent terminator [PMID 26857544]; involved in double-strand break (DSB) repair via homologous recombination (HR) or non-homologous end-joining (NHEJ) [PMID 21859751]; degrades ssDNA (3' - 5') (stimulated by recA, inhibited by ssbA) [PMID 21859751]; can polymerize ssDNA at a free 3' OH end, stimulated by recN [PMID 21859751]; phosphate + RNA(n+1) => ribonucleoside 5'-diphosphate + RNA(n) (according to UniProt)
   localization: cytoplasm (homogeneous) [PMID 27708634]
- rnjA (BSU_14530): RNA processing
   product: RNase J1
   reaction: endonuclease and 5'-3' exonuclease; degrades SR5 and  gapA RNAs [PMID 27449348]; degrades yflS mRNA [PMID 28436820]; resolves stalled transcription complexes by a “torpedo” mechanism, whereby RNase J1 degrades the nascent RNA and causes the transcription complex to disassemble upon collision with RNA polymerase [PMID 31840842]; maturation of bsrA and bsrB RNAs [PMID 37369528]
   effectors: initeraction with gapA-sr1 stimulates activity [PMID 27449348]; a NAD-cap stabilizes RNA against exonucleolytic attack by RNase J1 [PMID 30110644]
   localization: cytoplasm, colocalizes with the ribosomes [PMID 27708634]
- rnr (BSU_33610): nonspecific degradation of rRNA
   product: exoribonuclease RNase R (EC 3.1.-.-)
   reaction: 3'-5'-exoribonuclease; Exonucleolytic cleavage in the 3'- to 5'-direction to yield nucleoside 5'-phosphates (according to UniProt)
- rph (BSU_28370): 3-5 exoribonuclease
   product: RNase PH (EC 2.7.7.56)
   EC: 2.7.7.56
   reaction: major player in the exonucleolytic maturation of CCA-containing tRNA precursors [PMID 15983136]; responsible for endonucleolytic cleavage of scRNA (scr) [PMID 17576666]; phosphate + tRNA(n+1) => ribonucleoside 5'-diphosphate + tRNA(n) (according to UniProt)
- mrnC (BSU_00950): maturation of 23S rRNA
   product: RNase Mini-III
   effectors: rplC binding to the precursor 23S rRNA stimulates MrnC activity [PMID 19154332]
- ndoA (BSU_04660): unknown
   product: mRNA interferase
   reaction: specifically cleaves a five-base sequence, UACAU [PMID 21763692]
   effectors: the activity is inhibited by the interaction with ndoAI [PMID 17416361]
- rae1 (BSU_00970): ribosome-dependent mRNA decay
   product: A site endoribonuclease
   reaction: cleavage of mRNA upstream of stalled ribosomes [PMID 40902002]
- rnc (BSU_15930): processing and degradation of RNA molecules
   product: endoribonuclease III
   reaction: Endonucleolytic cleavage to 5'-phosphomonoester (according to UniProt); cleaves 16S rRNA 2 nts downstream of the 3' end [PMID 26883633]; cleaves both 5'- and 3'-sites of the small cytoplasmic RNA precursor (scr); degradation of txpA mRNA-FFCE5AD9E04E6D5F7970E89781C545E7DBDF45F0 RNA duplex (encoded on the Skin element) [PMID 23300471]; degradation of yonT mRNA-SR6 RNA duplex (encoded on the [[SP-beta prophage]]) [PMID 23300471]; degradation of the roxS-ytdI and roxS-sucC RNA duplexes [PMID 25643072]; cleaves RNA within long-range intramolecular structures [PMID 39883015]
   localization: cytoplasm (according to Swiss-Prot)
   essential: yes
- rnhB (BSU_16060): endonucleolytic cleavage of RNA in RNA-DNA hybrid molecules
   product: RNase HII
   EC: 3.1.26.4
   reaction: Endonucleolytic cleavage to 5'-phosphomonoester (according to UniProt); incises DNA-RNA duplexes at aingle rNMPs [PMID 29078353]; removal of single rNMPs incorporated into DNA by DNA polymerase during DNA replication  [PMID 23882084]
   cofactors: Mg2+, Mn2+ [PMID 29084857]
   localization: recruited to the replication forks [PMID 39195267]
- rnhC (BSU_28620): endonucleolytic cleavage of RNA in RNA-DNA hybrid molecules, processing of R-loops, maturation of Okazaki fragments
   product: Mn2+-dependent RNase HIII
   EC: 3.1.26.4
   reaction: maturation of Okazaki fragments (removal of RNA) (together with DNA polymerase I) [PMID 30670546]; Endonucleolytic cleavage to 5'-phosphomonoester (according to UniProt)
   cofactors: Mn2+ [PMID 29084857]
   localization: recruited to the replication forks [PMID 39195267]
- rnjB (BSU_16780): RNA processing and degradation
   product: RNase J2
   reaction: endoribonuclease, involved in processing of thrS mRNA
   localization: cytoplasm, colocalizes with the ribosomes [PMID 27708634]
- rnmV (BSU_00410): 5S ribosomal RNA maturation
   product: endoribonuclease M5
   reaction: Endonucleolytic cleavage of RNA, removing 21 and 42 nucleotides, respectively, from the 5'- and 3'-termini of a 5S-rRNA precursor (according to UniProt)
   cofactors: two Mg2+ ions [PMID 33541205]
   localization: cytoplasm (homogeneous) [PMID 16479537]
- rnpA (BSU_41050): cleavage of precursor sequences from the 5 ends of pre-tRNAs
   product: protein component of RNase P (substrate specificity)
   EC: 3.1.26.5
   reaction: Endonucleolytic cleavage of RNA, removing 5'-extranucleotides from tRNA precursor (according to UniProt); 5' end maturation of tmRNA [PMID 25402410]
   kinetics: KD (rnpA-rnpB interaction): 40 nM [PMID 15337847]
   essential: yes
- rny (BSU_16960): RNA processing and degradation
   product: RNase Y
   EC: 3.1.4.16
   reaction: processing, maturation and degradation of mRNAs, see RNase Y targets; RNase Y cleaves S-box mgtE riboswitch RNAs in vivo and in vitro [PMID 19779461]; preference for 5' monophosphorylated substrate in vitro [PMID 19779461]; endonucleolytic cleavage [PMID 19779461]; required for the processing of the gapA operon mRNA [PMID 19193632]; cleavage activity appears sensitive to downstream secondary structure [PMID 19779461]; RNase Y initiates the degradation of rpsO mRNA [PMID 20418391]; RNase Y is responsible for the degradation of 23S rRNA, 16S rRNA, and mRNAs in aging spores [PMID 22209493]; RNase Y cleaves the leader of the cwlO mRNA at a stem-loop structure [PMID 24163346]; 3' end maturation of RNase P RNA and scRNA [PMID 25402410]
   cofactors: requires Mg2+, which can be replaced by Zn2+ or Mn2+ ions, [PMID 19779461]
   effectors: appears sensitive to downstream secondary structure [PMID 19779461]; interaction of RNase Y with the complex of ricA-ricF-ricT stimulates the degradation and maturation of several polycistronic mRNAs [PMID 29794222, 26434553]; interaction of RNase Y with the complex of eno and SR7P stimulates the degradation and maturation of several target RNAs [PMID 32752915]
   localization: cell membrane, single-pass membrane protein [PMID 18763711, 17005971, 19820159, 27708634, 32071272, 34417617]; forms foci at the site of septation [PMID 23060960]
- rnz (BSU_23840): processing of CCA-less tRNA precursors
   product: endoribonuclease Z
   EC: 3.1.26.11
   reaction: Endonucleolytic cleavage of RNA, removing extra 3' nucleotides from tRNA precursor, generating 3' termini of tRNAs. A 3'-hydroxy group is left at the tRNA terminus and a 5'-phosphoryl group is left at the trailer molecule (according to UniProt); 3' end maturation of tmRNA [PMID 25402410]
   essential: yes
- yloC (BSU_15660): unknown
   product: endoribonuclease YloC
   reaction: cleavage of single-stranded RNA, preferentially at U residues [PMID 34815358]
   cofactors: Mn2+ [PMID 34815358]
- yqfG (BSU_25320): 16S rRNA maturation
   product: RNase M16
   reaction: maturation of the 3' end of 16S rRNA [PMID 29873764]
   localization: cytoplasm (according to UniProt)
   essential: yes
- yurI (BSU_32540): extracellular RNA degradation
   product: extracellular RNase Bsn
   localization: extracellular (signal peptide) [PMID 18957862]
- nahA (BSU_34780): initiation of RNA degradation
   product: RNA pyrophosphohydrolase
   reaction: converts primary transcripts to 5’-monophospate RNA [PMID 31740579]; prefers G-initiating  RNAs  and required at least one unpaired nucleotide at the 5’-end  of  its  substrates, with  the  5’-terminal nucleotide determining whether primarily ortho- or pyrophosphate is released [PMID 31740579]
   cofactors: Mn2+ [PMID 31740579]
- rppH (BSU_30630): DNA repair, RNA degradation
   product: 8-oxo-dGTPase (antimutator), RNA pyrophosphohydrolase
   reaction: removal of pyrophosphate from the 5' end of mRNAs to make RNA accessible for degradation by RNases [PMID 21925382]; RppH requires at least two unpaired nucleotides at the 5' end of its RNA substrates and prefers three or more. The second of these 5'-terminal nucleotides must be G, whereas a less strict preference for a purine is evident at the third position, and A is slightly favored over G at the first position [PMID 23610425, 23610407]; decapping of NAD-capped RNAs [PMID 30110644]; 8-oxo-dGTP + H2O => 8-oxo-dGMP + diphosphate + H+ (according to UniProt)
- rimM (BSU_16020): maturation of 16S rRNA
   product: 16S rRNA processing protein, RNase
   localization: cytoplasm (according to Swiss-Prot)
- rnpB (BSU_misc_RNA_35): cleavage of precursor sequences from the 5 ends of pre-tRNAs
   product: RNA component of ribonuclease P (RNase P) (catalytic subunit, ribozyme)
   reaction: processing of tRNAs; Effectors of RNA activity; rnpM [PMID 38050972]; additional information; KD (rnpA-rnpB interaction): 40 nM [PMID 15337847]; KD (rnpM-rnpB interaction): 460 pM [PMID 38050972]
   essential: yes
- SR7P (new_3036310_3036529_c): control of rpsD expression, control of RNase Y activity
   product: antisense RNA to rpsD, regulatory protein
   reaction: control of rpsD expression, acts as antisense RNA [PMID 26115952]
- eno (BSU_33900): enzyme in glycolysis/ gluconeogenesis
   product: enolase
   EC: 4.2.1.11
   reaction: (2R)-2-phosphoglycerate => H2O + PEP (according to UniProt)
   cofactors: Mg2+
   effectors: Inhibited by EDTA [PMID 25885]
   kinetics: reversible Michaelis-Menten [PMID 25885]
   modification: phosphorylation on Thr-141 AND Ser-259 AND Tyr-281 AND Ser-325 [PMID 17218307, 16493705, 17726680]
   localization: cytoplasm [PMID 16479537, 27708634]; membrane associated [PMID 18763711]; aggregates at the cel poles of some cells [PMID 29439991]; exported, this requires a long, unbent helix (from A108 to L126) [PMID 15003462, 21856851]
- ricA (BSU_17020): control of RNase Y activity, see Targets of the Y complex
   product: subunit of the regulatory iron-sulfur containing ricA-ricF-ricT complex
   reaction: the ricA-ricF-ricT complex acts as specificity factor for RNase Y-dependent processing of polycistronic mRNAs, see Targets of the Y complex [PMID 29794222]; the ricA-ricF-ricT complex stimulates spo0A phosphorylation in the phosphorelay [PMID 27501195]
   cofactors: one 4Fe-4S cluster (contributes to the co-ordination of the cluster (with ricF and ricT)) [PMID 31530674]
   localization: cytoplasm [PMID 35326384, 27501195]
- ricF (BSU_14990): control of RNase Y activity, see Targets of the Y complex
   product: subunit of the regulatory iron-sulfur containing ricA-ricF-ricT complex
   reaction: the ricA-ricF-ricT complex acts as specificity factor for RNase Y-dependent processing of polycistronic mRNAs, see Targets of the Y complex [PMID 29794222]; the ricA-ricF-ricT complex stimulates spo0A phosphorylation in the phosphorelay [PMID 27501195]
   cofactors: one 4Fe-4S cluster (contributes to the co-ordination of the cluster (with ricA and ricT)) [PMID 31530674]
   localization: cytoplasm [PMID 35326384, 27501195]
- ricT (BSU_00320): control of RNase Y activity, see Targets of the Y complex
   product: subunit of the regulatory iron-sulfur containing ricA-ricF-ricT complex
   reaction: the ricA-ricF-ricT complex acts as specificity factor for RNase Y-dependent processing of polycistronic mRNAs, see Targets of the Y complex [PMID 29794222]; the ricA-ricF-ricT complex stimulates spo0A phosphorylation in the phosphorelay [PMID 27501195]
   cofactors: two 4Fe-4S clusters (fully co-ordinates one cluster and contributes to the co-ordination of the second (with ricA and ricF)) [PMID 31530674, 28295778]
   localization: cytoplasm [PMID 35326384, 27501195]; cell membrane [PMID 35326384]; cell periphery, depending on RNase Y [PMID 29794222]
- rnpM (BSU_16610): control of tRNA maturation
   product: modulator of RNase P
   reaction: binds to the RNA component (rnpB) of RNase P to limit its activity [PMID 38050972]
   kinetics: KD (rnpM-rnpB interaction): 460 pM [PMID 38050972]

The category is: RNases

Parent categories: Information processing > RNA synthesis and degradation

Sub-categories: Endoribonucleases; Effectors of RNA degradation; Exoribonucleases
